PathWhiz transport with no transporter recorded (Bos taurus)

PE(15:0/18:1(11Z)): Endoplasmic Reticulum Membrane <=> Mitochondrial Inner Membrane
PS(15:0/18:1(9Z)): Endoplasmic Reticulum Membrane => Mitochondrial Inner Membrane
PE(15:0/18:1(9Z)): Endoplasmic Reticulum Membrane <=> Mitochondrial Inner Membrane
PS(15:0/18:2(9Z,12Z)): Endoplasmic Reticulum Membrane => Mitochondrial Inner Membrane
PE(15:0/18:2(9Z,12Z)): Endoplasmic Reticulum Membrane <=> Mitochondrial Inner Membrane
PS(15:0/18:3(6Z,9Z,12Z)): Endoplasmic Reticulum Membrane => Mitochondrial Inner Membrane
PE(15:0/18:3(6Z,9Z,12Z)): Endoplasmic Reticulum Membrane <=> Mitochondrial Inner Membrane
PS(15:0/18:3(9Z,12Z,15Z)): Endoplasmic Reticulum Membrane => Mitochondrial Inner Membrane
PE(15:0/18:3(9Z,12Z,15Z)): Endoplasmic Reticulum Membrane <=> Mitochondrial Inner Membrane
PS(15:0/18:4(6Z,9Z,12Z,15Z)): Endoplasmic Reticulum Membrane => Mitochondrial Inner Membrane
PE(15:0/18:4(6Z,9Z,12Z,15Z)): Endoplasmic Reticulum Membrane <=> Mitochondrial Inner Membrane
PS(15:0/20:0): Endoplasmic Reticulum Membrane => Mitochondrial Inner Membrane
PE(15:0/20:0): Endoplasmic Reticulum Membrane <=> Mitochondrial Inner Membrane
PS(15:0/20:1(11Z)): Endoplasmic Reticulum Membrane => Mitochondrial Inner Membrane
PE(15:0/20:1(11Z)): Endoplasmic Reticulum Membrane <=> Mitochondrial Inner Membrane
PS(15:0/20:2(11Z,14Z)): Endoplasmic Reticulum Membrane => Mitochondrial Inner Membrane
PE(15:0/20:2(11Z,14Z)): Endoplasmic Reticulum Membrane <=> Mitochondrial Inner Membrane
PS(15:0/20:3(5Z,8Z,11Z)): Endoplasmic Reticulum Membrane => Mitochondrial Inner Membrane
PE(15:0/20:3(5Z,8Z,11Z)): Endoplasmic Reticulum Membrane <=> Mitochondrial Inner Membrane
PS(15:0/20:3(8Z,11Z,14Z)): Endoplasmic Reticulum Membrane => Mitochondrial Inner Membrane
PE(15:0/20:3(8Z,11Z,14Z)): Endoplasmic Reticulum Membrane <=> Mitochondrial Inner Membrane
PS(15:0/20:4(5Z,8Z,11Z,14Z)): Endoplasmic Reticulum Membrane => Mitochondrial Inner Membrane
PE(15:0/20:4(5Z,8Z,11Z,14Z)): Endoplasmic Reticulum Membrane <=> Mitochondrial Inner Membrane
PS(15:0/20:4(8Z,11Z,14Z,17Z)): Endoplasmic Reticulum Membrane => Mitochondrial Inner Membrane
PE(15:0/20:4(8Z,11Z,14Z,17Z)): Endoplasmic Reticulum Membrane <=> Mitochondrial Inner Membrane
PS(15:0/20:5(5Z,8Z,11Z,14Z,17Z)): Endoplasmic Reticulum Membrane => Mitochondrial Inner Membrane
PE(15:0/20:5(5Z,8Z,11Z,14Z,17Z)): Endoplasmic Reticulum Membrane <=> Mitochondrial Inner Membrane
PS(15:0/22:0): Endoplasmic Reticulum Membrane => Mitochondrial Inner Membrane
PE(15:0/22:0): Endoplasmic Reticulum Membrane <=> Mitochondrial Inner Membrane
PS(15:0/22:1(13Z)): Endoplasmic Reticulum Membrane => Mitochondrial Inner Membrane
PE(15:0/22:1(13Z)): Endoplasmic Reticulum Membrane <=> Mitochondrial Inner Membrane
PS(15:0/22:2(13Z,16Z)): Endoplasmic Reticulum Membrane => Mitochondrial Inner Membrane
PE(15:0/22:2(13Z,16Z)): Endoplasmic Reticulum Membrane <=> Mitochondrial Inner Membrane
PS(15:0/22:4(7Z,10Z,13Z,16Z)): Endoplasmic Reticulum Membrane => Mitochondrial Inner Membrane
PE(15:0/22:4(7Z,10Z,13Z,16Z)): Endoplasmic Reticulum Membrane <=> Mitochondrial Inner Membrane
PS(15:0/22:5(4Z,7Z,10Z,13Z,16Z)): Endoplasmic Reticulum Membrane => Mitochondrial Inner Membrane
PE(15:0/22:5(4Z,7Z,10Z,13Z,16Z)): Endoplasmic Reticulum Membrane <=> Mitochondrial Inner Membrane
PS(15:0/22:5(7Z,10Z,13Z,16Z,19Z)): Endoplasmic Reticulum Membrane => Mitochondrial Inner Membrane
PE(15:0/22:5(7Z,10Z,13Z,16Z,19Z)): Endoplasmic Reticulum Membrane <=> Mitochondrial Inner Membrane
PS(15:0/22:6(4Z,7Z,10Z,13Z,16Z,19Z)): Endoplasmic Reticulum Membrane => Mitochondrial Inner Membrane
PE(15:0/22:6(4Z,7Z,10Z,13Z,16Z,19Z)): Endoplasmic Reticulum Membrane <=> Mitochondrial Inner Membrane
PS(15:0/24:0): Endoplasmic Reticulum Membrane => Mitochondrial Inner Membrane
PE(15:0/24:0): Endoplasmic Reticulum Membrane <=> Mitochondrial Inner Membrane
PS(15:0/24:1(15Z)): Endoplasmic Reticulum Membrane => Mitochondrial Inner Membrane
PE(15:0/24:1(15Z)): Endoplasmic Reticulum Membrane <=> Mitochondrial Inner Membrane
PS(16:0/16:1(9Z)): Endoplasmic Reticulum Membrane => Mitochondrial Inner Membrane
PE(16:0/16:1(9Z)): Endoplasmic Reticulum Membrane <=> Mitochondrial Inner Membrane
PS(16:0/18:0): Endoplasmic Reticulum Membrane => Mitochondrial Inner Membrane
PE(16:0/18:0): Endoplasmic Reticulum Membrane <=> Mitochondrial Inner Membrane
PS(16:0/18:1(11Z)): Endoplasmic Reticulum Membrane => Mitochondrial Inner Membrane
PE(16:0/18:1(11Z)): Endoplasmic Reticulum Membrane <=> Mitochondrial Inner Membrane
PS(16:0/18:1(9Z)): Endoplasmic Reticulum Membrane => Mitochondrial Inner Membrane
PE(16:0/18:1(9Z)): Endoplasmic Reticulum Membrane <=> Mitochondrial Inner Membrane
PS(16:0/18:2(9Z,12Z)): Endoplasmic Reticulum Membrane => Mitochondrial Inner Membrane
PE(16:0/18:2(9Z,12Z)): Endoplasmic Reticulum Membrane <=> Mitochondrial Inner Membrane
PS(16:0/18:3(6Z,9Z,12Z)): Endoplasmic Reticulum Membrane => Mitochondrial Inner Membrane
PE(16:0/18:3(6Z,9Z,12Z)): Endoplasmic Reticulum Membrane <=> Mitochondrial Inner Membrane
PS(16:0/18:3(9Z,12Z,15Z)): Endoplasmic Reticulum Membrane => Mitochondrial Inner Membrane
PE(16:0/18:3(9Z,12Z,15Z)): Endoplasmic Reticulum Membrane <=> Mitochondrial Inner Membrane
PS(16:0/18:4(6Z,9Z,12Z,15Z)): Endoplasmic Reticulum Membrane => Mitochondrial Inner Membrane
PE(16:0/18:4(6Z,9Z,12Z,15Z)): Endoplasmic Reticulum Membrane <=> Mitochondrial Inner Membrane
PS(16:0/20:0): Endoplasmic Reticulum Membrane => Mitochondrial Inner Membrane
PE(16:0/20:0): Endoplasmic Reticulum Membrane <=> Mitochondrial Inner Membrane
PS(16:0/20:1(11Z)): Endoplasmic Reticulum Membrane => Mitochondrial Inner Membrane
PE(16:0/20:1(11Z)): Endoplasmic Reticulum Membrane <=> Mitochondrial Inner Membrane
PS(16:0/20:2(11Z,14Z)): Endoplasmic Reticulum Membrane => Mitochondrial Inner Membrane
PE(16:0/20:2(11Z,14Z)): Endoplasmic Reticulum Membrane <=> Mitochondrial Inner Membrane
PS(16:0/20:3(5Z,8Z,11Z)): Endoplasmic Reticulum Membrane => Mitochondrial Inner Membrane
PE(16:0/20:3(5Z,8Z,11Z)): Endoplasmic Reticulum Membrane <=> Mitochondrial Inner Membrane
PS(16:0/20:3(8Z,11Z,14Z)): Endoplasmic Reticulum Membrane => Mitochondrial Inner Membrane
PE(16:0/20:3(8Z,11Z,14Z)): Endoplasmic Reticulum Membrane <=> Mitochondrial Inner Membrane
PS(16:0/20:4(5Z,8Z,11Z,14Z)): Endoplasmic Reticulum Membrane => Mitochondrial Inner Membrane
PE(16:0/20:4(5Z,8Z,11Z,14Z)): Endoplasmic Reticulum Membrane <=> Mitochondrial Inner Membrane
PS(16:0/20:4(8Z,11Z,14Z,17Z)): Endoplasmic Reticulum Membrane => Mitochondrial Inner Membrane
PE(16:0/20:4(8Z,11Z,14Z,17Z)): Endoplasmic Reticulum Membrane <=> Mitochondrial Inner Membrane
PS(16:0/20:5(5Z,8Z,11Z,14Z,17Z)): Endoplasmic Reticulum Membrane => Mitochondrial Inner Membrane
PE(16:0/20:5(5Z,8Z,11Z,14Z,17Z)): Endoplasmic Reticulum Membrane <=> Mitochondrial Inner Membrane
PS(16:0/22:0): Endoplasmic Reticulum Membrane => Mitochondrial Inner Membrane
PE(16:0/22:0): Endoplasmic Reticulum Membrane <=> Mitochondrial Inner Membrane
PS(16:0/22:1(13Z)): Endoplasmic Reticulum Membrane => Mitochondrial Inner Membrane
PE(16:0/22:1(13Z)): Endoplasmic Reticulum Membrane <=> Mitochondrial Inner Membrane
PS(16:0/22:2(13Z,16Z)): Endoplasmic Reticulum Membrane => Mitochondrial Inner Membrane
PE(16:0/22:2(13Z,16Z)): Endoplasmic Reticulum Membrane <=> Mitochondrial Inner Membrane
PS(16:0/22:4(7Z,10Z,13Z,16Z)): Endoplasmic Reticulum Membrane => Mitochondrial Inner Membrane
PE(16:0/22:4(7Z,10Z,13Z,16Z)): Endoplasmic Reticulum Membrane <=> Mitochondrial Inner Membrane
PS(16:0/22:5(4Z,7Z,10Z,13Z,16Z)): Endoplasmic Reticulum Membrane => Mitochondrial Inner Membrane
PE(16:0/22:5(4Z,7Z,10Z,13Z,16Z)): Endoplasmic Reticulum Membrane <=> Mitochondrial Inner Membrane
PS(16:0/22:5(7Z,10Z,13Z,16Z,19Z)): Endoplasmic Reticulum Membrane => Mitochondrial Inner Membrane
PE(16:0/22:5(7Z,10Z,13Z,16Z,19Z)): Endoplasmic Reticulum Membrane <=> Mitochondrial Inner Membrane
PS(16:0/22:6(4Z,7Z,10Z,13Z,16Z,19Z)): Endoplasmic Reticulum Membrane => Mitochondrial Inner Membrane
PE(16:0/22:6(4Z,7Z,10Z,13Z,16Z,19Z)): Endoplasmic Reticulum Membrane <=> Mitochondrial Inner Membrane
PS(16:0/24:0): Endoplasmic Reticulum Membrane => Mitochondrial Inner Membrane
PE(16:0/24:0): Endoplasmic Reticulum Membrane <=> Mitochondrial Inner Membrane
PS(16:0/24:1(15Z)): Endoplasmic Reticulum Membrane => Mitochondrial Inner Membrane
PE(16:0/24:1(15Z)): Endoplasmic Reticulum Membrane <=> Mitochondrial Inner Membrane
PS(16:1(9Z)/16:1(9Z)): Endoplasmic Reticulum Membrane => Mitochondrial Inner Membrane
PE(16:1(9Z)/16:1(9Z)): Endoplasmic Reticulum Membrane <=> Mitochondrial Inner Membrane
PS(16:1(9Z)/18:0): Endoplasmic Reticulum Membrane => Mitochondrial Inner Membrane
PE(16:1(9Z)/18:0): Endoplasmic Reticulum Membrane <=> Mitochondrial Inner Membrane
PS(16:1(9Z)/18:1(11Z)): Endoplasmic Reticulum Membrane => Mitochondrial Inner Membrane